Organism: Mammalia
Source: CORUM 5.0

Subunits:
- P4HB
- P4ha2

Complex: Prolyl 4-hydroxylase (alpha(II)-type)